# ATP8A2-CDC50A P4-ATPase complex
Type: complex
Organism: Homo sapiens
Identifier: SIGNOR-C671
Members: ATP8A2, TMEM30A

Curated causal relations that act on it:
- ATP8A2 (Phospholipid-transporting ATPase IB) is a component of ATP8A2-CDC50A P4-ATPase complex (complex).
  Evidence (PMID 30509129; Homo sapiens): P4-ATPases, a subfamily of the P-type ATPase super-family, are conserved in all eukaryotes (Table 1) (33, 34). P4-ATPases form heteromeric complexes with members of the CDC50 protein family. CDC50 proteins are reminiscent of the β-subunit of oligomeric P2C-ATPases such as Na+/K+ and H+/K+ pumps, another subfamily of the P-type ATPase superfamily (Fig. 1) (18, 35–38). Most human P4-ATPases form heterodimers with CDC50 proteins, which contain 2 transmembrane (TM) segments and a glycosylated exoplasmic domain (Fig. 1) (25, 29, 37, 39–41). Mammalian CDC50A and CDC50B seem to be expressed in many tissues, whereas CDC50C is specifically expressed in spermatocytes and spermatids
- TMEM30A (Cell cycle control protein 50A) is a component of ATP8A2-CDC50A P4-ATPase complex (complex).
  Evidence (PMID 30509129; Homo sapiens): P4-ATPases, a subfamily of the P-type ATPase super-family, are conserved in all eukaryotes (Table 1) (33, 34). P4-ATPases form heteromeric complexes with members of the CDC50 protein family. CDC50 proteins are reminiscent of the β-subunit of oligomeric P2C-ATPases such as Na+/K+ and H+/K+ pumps, another subfamily of the P-type ATPase superfamily (Fig. 1) (18, 35–38). Most human P4-ATPases form heterodimers with CDC50 proteins, which contain 2 transmembrane (TM) segments and a glycosylated exoplasmic domain (Fig. 1) (25, 29, 37, 39–41). Mammalian CDC50A and CDC50B seem to be expressed in many tissues, whereas CDC50C is specifically expressed in spermatocytes and spermatids